Pathway figure: KEGG Ras signaling pathway with targetable nodes highlighted in red
Paper: Report and Application of a Tool Compound Data Set. Kyle V. Butler, et al. J Chem Inf Model. 2017 Nov 27;57(11):2699-2706. PMC5705340, F2
Automatic matches of the figure's words to Homo sapiens gene names (unchecked): NOM1, BAD, DAO, LAT
